Target: TENT5B
Organism: Homo sapiens
Identifier: Q96A09
Protein name: Terminal nucleotidyltransferase 5B

Regulation collected from pathway and interaction resources:
1. AR (Androgen receptor) regulates transcription of TENT5B [HTRIdb; PMID 20610535]
2. Binding partners, no direction known: ATXN1 [HPRD, HuRI, IntAct, Lit-BM-17, SPIKE; PMID 16713569, 23275563, 32296183, 32814053, 17145710]; DAZAP2 [HuRI, IntAct; PMID 19060904, 32296183]; RHOXF2 [HPRD, HuRI, IntAct; PMID 16189514, 32296183]

Intercellular roles and location: intracellular, secreted